A biosynthetic gene cluster
Organism: Aspergillus ruber QEN-0407-G2  (NCBI taxon 1388766)
Biosynthetic class: NRPS, Type I
Locus: KK088413.1, positions 1198799-1215239. Evidence linking the locus to the compound: Heterologous expression [doi:10.1021/acschembio.0c00874]
Annotation: completeness complete, quality high, entry pending.

Genes, in cluster order
EURHEDRAFT_448612 (EYE98742.1; 417 aa, - strand): aromatic prenyl-transferase. predicted role: biosynthetic; domains dmat
EURHEDRAFT_383835 (EYE98743.1; 480 aa, - strand): general substrate transporter. predicted role: transport
EURHEDRAFT_472053 (EYE98744.1; 1285 aa, - strand): acetyl-CoA synthetase-like protein. predicted role: biosynthetic; domain order AMP-binding - PCP - Condensation_LCL
EURHEDRAFT_409075 (EYE98745.1; 534 aa, + strand): cytochrome P450. predicted role: biosynthetic, additional; domains p450
EURHEDRAFT_448141 (EYE98746.1; 409 aa, - strand): putative dimethylallyl tryptophan synthase. predicted role: biosynthetic; domains dmat

References: doi:10.1021/acschembio.0c00874

This cluster makes echinulin (MIBiG BGC0003076).

Compounds
echinulin: C29H39N3O2, 461.3042 Da; class Tryptophan-derived, Hemiterpenoid, Diketopiperazine; SMILES C[C@H]1C(=O)N[C@H](C(=O)N1)CC2=C(NC3=C(C=C(C=C23)CC=C(C)C)CC=C(C)C)C(C)(C)C=C; structure evidence: NMR [doi:10.1021/acschembio.0c00874]